Organism: Homo sapiens
Source: CollecTRI2
Regulator class: DNA-binding transcription factor
Content: signed links from curated resources and from text mining of abstracts (ExTRI2); counts in brackets are statements of an increase or a decrease

Activated targets (85):
- ACTA2 (actin alpha 2, smooth muscle): ExTRI2; PMID 37662889
- ATG5 (autophagy related 5): ExTRI2; PMID 33668422
- AZI2 (5-azacytidine induced 2): ExTRI2; PMID 23482931
- BCL2L1 (BCL2 like 1): ExTRI2; PMID 34111459
- BCL6 (BCL6 transcription repressor): ExTRI2, TRRUST, DoRothEA_A (5 up, 0 down); PMID 22493372, 18071306, 19374191
- BECN1 (beclin 1): ExTRI2 (2 up, 0 down); PMID 33668422
- BGLAP (bone gamma-carboxyglutamate protein): ExTRI2, NTNU Curated (3 up, 1 down); PMID 8612540, 20837772, 24046454, 17308994
- BRCA1 (BRCA1 DNA repair associated): ExTRI2, TRRUST, NTNU Curated, DoRothEA_A (3 up, 0 down); PMID 17434164, 23339184
- CCL28 (C-C motif chemokine ligand 28): ExTRI2 (2 up, 0 down); PMID 37380804
- CCNA2 (cyclin A2): ExTRI2; PMID 12052899
- CCND1 (cyclin D1): ExTRI2; PMID 30243808
- CCNE1 (cyclin E1): ExTRI2; PMID 30243808
- CCR4 (C-C motif chemokine receptor 4): ExTRI2, TRRUST, NTNU Curated, DoRothEA_A (11 up, 0 down); PMID 22493372, 18071306, 19374191, 23482931
- CDH3 (cadherin 3): ExTRI2 (2 up, 0 down); PMID 36468795
- CEBPA (CCAAT enhancer binding protein alpha): GEREDB; PMID 15299028
- CEBPB (CCAAT enhancer binding protein beta): ExTRI2, GEREDB (3 up, 0 down); PMID 15299028
- CLDN5 (claudin 5): ExTRI2; PMID 31791014
- COL5A1 (collagen type V alpha 1 chain): ExTRI2; PMID 37662889
- CYP11A1 (cytochrome P450 family 11 subfamily A member 1): ExTRI2; PMID 17213386
- CYP11B1 (cytochrome P450 family 11 subfamily B member 1): NTNU Curated; PMID 9746364
- DBH (dopamine beta-hydroxylase): ExTRI2, NTNU Curated (2 up, 0 down); PMID 10908602
- EPHA2 (EPH receptor A2): ExTRI2 (4 up, 0 down); PMID 33712565, 33833989
- FN1 (fibronectin 1): ExTRI2; PMID 37662889
- FOSB (FosB proto-oncogene, AP-1 transcription factor subunit): ExTRI2; PMID 11340164
- FOSL1 (FOS like 1, AP-1 transcription factor subunit): ExTRI2, TRRUST, GOA, SIGNOR, NTNU Curated, DoRothEA_A (7 up, 0 down); PMID 13679379, 26581505
- FOXP3 (forkhead box P3): ExTRI2 (2 up, 0 down); PMID 32610127, 27347335
- GCKR (glucokinase regulator): NTNU Curated; PMID 23482931
- GJA1 (gap junction protein alpha 1): ExTRI2, NTNU Curated (2 up, 0 down); PMID 15618352, 17393299, 20226654, 27220952
- HDAC8 (histone deacetylase 8): ExTRI2; PMID 23482931
- IBSP (integrin binding sialoprotein): ExTRI2, TRRUST, NTNU Curated (4 up, 0 down); PMID 23485603, 22492284, 18088579, 23266625, 21276840
- ICOS (inducible T cell costimulator): ExTRI2; PMID 22585681
- IGFBP1 (insulin like growth factor binding protein 1): ExTRI2; PMID 25781565
- IKZF3 (IKAROS family zinc finger 3): ExTRI2; PMID 28566276
- IL11 (interleukin 11): CytReg (2 up, 0 down); PMID 9488674, 12929935
- IL17A (interleukin 17A): ExTRI2; PMID 36932385
- IL1A (interleukin 1 alpha): ExTRI2; PMID 31320452
- IL5 (interleukin 5): TRRUST, CytReg; PMID 10491186
- IL7R (interleukin 7 receptor): ExTRI2; PMID 28566276
- IRF4 (interferon regulatory factor 4): ExTRI2; PMID 28566276
- ITGAX (integrin subunit alpha X): ExTRI2, NTNU Curated (4 up, 0 down); PMID 22990073
- IVL (involucrin): ExTRI2, HTRI, TRRUST, NTNU Curated, DoRothEA_A (4 up, 0 down); PMID 10816578, 11254751
- JUN (Jun proto-oncogene, AP-1 transcription factor subunit): ExTRI2 (2 up, 0 down); PMID 26581505, 31841706
- JUND (JunD proto-oncogene, AP-1 transcription factor subunit): ExTRI2; PMID 15486991
- L1CAM (L1 cell adhesion molecule): ExTRI2; PMID 35003395, 20226654
- LEP (leptin): ExTRI2, NTNU Curated (11 up, 0 down); PMID 22326952, 23700528, 27337945
- LINC00174 (long independently transcribed non-coding RNA 174): ExTRI2; PMID 31791014
- LOXL4 (lysyl oxidase like 4): ExTRI2; PMID 23572561
- LY6D (lymphocyte antigen 6 family member D): ExTRI2; PMID 35930135
- MAP4K5 (mitogen-activated protein kinase kinase kinase kinase 5): ExTRI2; PMID 23482931
- MDM2 (MDM2 proto-oncogene): ExTRI2, TRRUST (3 up, 0 down); PMID 22493372, 18071306, 19374191
- MEP1B (meprin A subunit beta): ExTRI2 (2 up, 0 down); PMID 24258247, 34508852
- MET (MET proto-oncogene, receptor tyrosine kinase): ExTRI2; PMID 11053448
- MIR638 (microRNA 638): ExTRI2; PMID 33221767
- MMP13 (matrix metallopeptidase 13): ExTRI2, TFactS, GEREDB, NTNU Curated, DoRothEA_A (3 up, 3 down); PMID 16144844, 10779518
- MMP9 (matrix metallopeptidase 9): ExTRI2 (2 up, 0 down); PMID 26581505, 30243808
- MYB (MYB proto-oncogene, transcription factor): ExTRI2, TRRUST (4 up, 0 down); PMID 22493372, 18071306, 19374191
- MYOD1 (myogenic differentiation 1): ExTRI2; PMID 11877423
- NAMPT (nicotinamide phosphoribosyltransferase): ExTRI2; PMID 37370246
- NLRP3 (NLR family pyrin domain containing 3): ExTRI2; PMID 35930135
- NOS2 (nitric oxide synthase 2): ExTRI2, TRRUST, DoRothEA_A (3 up, 0 down); PMID 12788789, 22734893
- OCLN (occludin): ExTRI2; PMID 31791014
- PARP1 (poly(ADP-ribose) polymerase 1): ExTRI2 (2 up, 0 down); PMID 35361881, 31949817
- PENK (proenkephalin): ExTRI2 (2 up, 0 down); PMID 12269402, 10762717
- PRL (prolactin): ExTRI2; PMID 25781565
- RELB (RELB proto-oncogene, NF-kB subunit): ExTRI2, NTNU Curated (8 up, 0 down); PMID 15596805, 17446175, 17369819
- SEMA3A (semaphorin 3A): ExTRI2; PMID 31945349
- SERPINE1 (serpin family E member 1): ExTRI2; PMID 15319566
- SIGMAR1 (sigma receptor chaperone 1): ExTRI2, GEREDB (3 up, 0 down); PMID 18591217
- SNAI2 (snail family transcriptional repressor 2): ExTRI2; PMID 31807006
- SNHG17 (small nucleolar RNA host gene 17): ExTRI2; PMID 34782005
- SOX4 (SRY-box transcription factor 4): ExTRI2, NTNU Curated (2 up, 0 down); PMID 23482931
- SPP1 (secreted phosphoprotein 1): ExTRI2; PMID 30181393
- TCIRG1 (T cell immune regulator 1, ATPase H+ transporting V0 subunit a3): ExTRI2, NTNU Curated (4 up, 0 down); PMID 17419679
- TGFB1 (transforming growth factor beta 1): ExTRI2, TRRUST, CytReg, NTNU Curated (13 up, 0 down); PMID 10843986, 20427335, 16327802
- TGFB3 (transforming growth factor beta 3): ExTRI2, CytReg, NTNU Curated (3 up, 0 down); PMID 20427335
- TH (tyrosine hydroxylase): ExTRI2, NTNU Curated (2 up, 0 down); PMID 10908602, 15240382
- TIMP1 (TIMP metallopeptidase inhibitor 1): ExTRI2, TRRUST, NTNU Curated (2 up, 2 down); PMID 11337499, 26814616, 10914841
- TJP1 (tight junction protein 1): ExTRI2; PMID 31791014
- TRAF1 (TNF receptor associated factor 1): ExTRI2; PMID 38020975
- TSHR (thyroid stimulating hormone receptor): ExTRI2; PMID 10770487
- TXNDC9 (thioredoxin domain containing 9): ExTRI2; PMID 30382079
- UGT2B15 (UDP glucuronosyltransferase family 2 member B15): HTRI, TRRUST, DoRothEA_A (2 up, 0 down); PMID 19487245
- UTRN (utrophin): ExTRI2; PMID 11875058
- VIM (vimentin): ExTRI2; PMID 30243808
- WNT5A (Wnt family member 5A): ExTRI2 (2 up, 0 down); PMID 33754039, 36168614

Repressed targets (37):
- AANAT (aralkylamine N-acetyltransferase): ExTRI2 (1 up, 2 down); PMID 10355290, 10987819, 11442772, 17082254
- ABCA1 (ATP binding cassette subfamily A member 1): ExTRI2, NTNU Curated (0 up, 8 down); PMID 11861672, 16224068
- ACTA1 (actin alpha 1, skeletal muscle): ExTRI2; PMID 31841706
- ADIPOQ (adiponectin, C1Q and collagen domain containing): ExTRI2 (0 up, 2 down); PMID 24046454
- ARG1 (arginase 1): ExTRI2; PMID 30990796
- BCL2 (BCL2 apoptosis regulator): ExTRI2; PMID 18548006
- CDH1 (cadherin 1): ExTRI2 (0 up, 2 down); PMID 37662889, 30243808
- COL1A1 (collagen type I alpha 1 chain): ExTRI2; PMID 37662889
- COL1A2 (collagen type I alpha 2 chain): ExTRI2; PMID 20837772, 37662889
- DCTN6 (dynactin subunit 6): ExTRI2; PMID 30250646
- DIO2 (iodothyronine deiodinase 2): ExTRI2, GEREDB (0 up, 4 down); PMID 17446180
- DUSP1 (dual specificity phosphatase 1): ExTRI2; PMID 17082254
- FOS (Fos proto-oncogene, AP-1 transcription factor subunit): ExTRI2 (1 up, 1 down); PMID 26581505, 11325519
- FOXO1 (forkhead box O1): ExTRI2 (1 up, 1 down); PMID 28566276, 35361881
- HSPB7 (heat shock protein family B (small) member 7): ExTRI2; PMID 27632998
- IFNG (interferon gamma): ExTRI2; PMID 32815005
- IL18 (interleukin 18): ExTRI2; PMID 34773569
- IL1B (interleukin 1 beta): ExTRI2 (1 up, 1 down); PMID 34773569, 31320452
- IL2 (interleukin 2): ExTRI2, CytReg (1 up, 2 down); PMID 21832163, 32815005
- IL4 (interleukin 4): ExTRI2; PMID 35670841, 35332068
- IL6 (interleukin 6): ExTRI2, CytReg (2 up, 2 down); PMID 10037779, 32815005, 17325372
- INKA2 (inka box actin regulator 2): ExTRI2; PMID 33188281
- MMP2 (matrix metallopeptidase 2): ExTRI2; PMID 33188281, 16258061, 19289495, 20398633
- MYOG (myogenin): ExTRI2; PMID 11753683
- NPHS1 (NPHS1 adhesion molecule, nephrin): ExTRI2; PMID 30296590
- NR4A1 (nuclear receptor subfamily 4 group A member 1): ExTRI2; PMID 15525348
- PHLDA1 (pleckstrin homology like domain family A member 1): ExTRI2; PMID 36092920
- POMC (proopiomelanocortin): ExTRI2; PMID 11325519
- POSTN (periostin): ExTRI2; PMID 31841706
- PPARG (peroxisome proliferator activated receptor gamma): ExTRI2, NTNU Curated (0 up, 3 down); PMID 24464219, 36435799
- PYCARD (PYD and CARD domain containing): ExTRI2; PMID 34773569
- RGS4 (regulator of G protein signaling 4): ExTRI2, NTNU Curated (0 up, 2 down); PMID 21367864
- SGK1 (serum/glucocorticoid regulated kinase 1): ExTRI2 (1 up, 1 down); PMID 37662889
- SNAI1 (snail family transcriptional repressor 1): ExTRI2; PMID 33188281
- SPRR1B (small proline rich protein 1B): ExTRI2, NTNU Curated; PMID 11313996, 11792626
- TNF (tumor necrosis factor): ExTRI2 (2 up, 3 down); PMID 32815005, 11708771, 36932385, 17325372
- TP53 (tumor protein p53): ExTRI2 (1 up, 1 down); PMID 37370246, 26581505

Targets with no sign in the literature, given a positive sign by the database's default rules (27):
- ADM (adrenomedullin): ExTRI2; PMID 32815005
- ALCAM (activated leukocyte cell adhesion molecule): ExTRI2; PMID 17393299
- CCL2 (C-C motif chemokine ligand 2): ExTRI2; PMID 23089279
- CLU (clusterin): ExTRI2, HTRI, TRRUST, DoRothEA_A; PMID 10406964
- EGLN1 (egl-9 family hypoxia inducible factor 1): ExTRI2; PMID 18548006
- ESR1 (estrogen receptor 1): ExTRI2; PMID 18247370
- FGF2 (fibroblast growth factor 2): NTNU Curated; PMID 23485603
- GCM1 (GCM transcription factor 1): ExTRI2; PMID 19289495
- HIF1A (hypoxia inducible factor 1 subunit alpha): ExTRI2; PMID 18548006
- ICAM1 (intercellular adhesion molecule 1): ExTRI2; PMID 20226654
- IL13 (interleukin 13): ExTRI2; PMID 35670841
- ITGA6 (integrin subunit alpha 6): ExTRI2; PMID 20226654
- ITGB2 (integrin subunit beta 2): ExTRI2; PMID 20226654
- ITGB4 (integrin subunit beta 4): ExTRI2; PMID 20226654
- LAMA3 (laminin subunit alpha 3): NTNU Curated; PMID 9651314
- LASP1 (LIM and SH3 protein 1): ExTRI2; PMID 30326930
- LIF (LIF interleukin 6 family cytokine): ExTRI2, NTNU Curated; PMID 18548006
- MMP1 (matrix metallopeptidase 1): ExTRI2; PMID 8785586
- MUC5B (mucin 5B, oligomeric mucus/gel-forming): TFactS
- NR3C1 (nuclear receptor subfamily 3 group C member 1): ExTRI2; PMID 21153089
- PGR (progesterone receptor): ExTRI2; PMID 25781565
- PLAUR (plasminogen activator, urokinase receptor): ExTRI2, HTRI, TRRUST, NTNU Curated, DoRothEA_A; PMID 11234878, 15040011
- PPARA (peroxisome proliferator activated receptor alpha): ExTRI2; PMID 36435799
- RAB11B (RAB11B, member RAS oncogene family): ExTRI2; PMID 30326930
- STAR (steroidogenic acute regulatory protein): ExTRI2; PMID 14673133, 18845640
- UBC (ubiquitin C): ExTRI2; PMID 28901494
- VIP (vasoactive intestinal peptide): TFactS

Regulator: FOSL2 (FOS like 2, AP-1 transcription factor subunit)
